Organism: Bos taurus
Type: enzyme
General function: Involved in calcium ion binding

Associated metabolites:
Calcium

Protein: NID2 protein (gene NID2, UniProt A7E306, BMDBP02812)